Organism: Salinibacter ruber (strain DSM 13855 / M31)

Member: Elongation factor P, gene efp (SRU_0935), UniProt Q2S413
  Location: Cytoplasm
  Function: Involved in peptide bond synthesis. Stimulates efficient translation and peptide-bond synthesis on native or reconstituted 70S ribosomes in vitro. Probably functions indirectly by altering the affinity of the ribosome for aminoacyl-tRNA, thus increasing their reactivity as acceptors for peptidyl transferase.
  Evidence for the pathway: by sequence model

Pathway: polypeptide chain elongation (protein biosynthesis) in Salinibacter ruber (strain DSM 13855 / M31).
